shuanghuang shengbai
Mus musculus, Comparative Toxicogenomics Database, MeSH C000617180

Shuanghuang shengbai results in decreased expression of protein:
- Acly (PMID 36933457)

Effects on cell and tissue processes:
- shuanghuang shengbai affects carnitine metabolic process, in Serum (PMID 36933457)
- [shuanghuang shengbai affects carnitine metabolic process] which affects the abundance of Acetylcarnitine, in Serum (PMID 36933457)
